Caption: Model depicting a novel, early signaling cascade linking group I mGluR stimulation to FMRP phosphorylation through mTOR and PP2A. Immediate (<1 min) DHPG-induced group I mGluR activation results in rapid FMRP dephosphorylation mediated by increased PP2A activity correlating with a burst of translation (FMRP ligands). Extended group I mGluR activation (1–5 min) reveals that FMRP is rephosphorylated by mTOR-dependent PP2A suppression.
Paper: FMRP Phosphorylation Reveals an Immediate-Early Signaling Pathway Triggered by Group I mGluR and Mediated by PP2A. Usha Narayanan, et al. J Neurosci. 2007 Dec 26;27(52):14349-14357. PMC6673448, F6
Pathway figure: Model depicting a novel, early signaling cascade linking group I mGluR stimulation to FMRP phosphorylation through mTOR and PP2A
